Protoporphyrin-IX biosynthesis in Desulfitobacterium hafniense (strain Y51)

Class: Porphyrin-containing compound metabolism

Sub-pathway: 5-aminolevulinate from L-glutamyl-tRNA(Glu)
Step 1 of 2: Glutamyl-tRNA reductase, gene hemA (DSY2226), UniProt Q24VC7, EC 1.2.1.70
  (S)-4-amino-5-oxopentanoate + tRNA(Glu) + NADP(+) = L-glutamyl-tRNA(Glu) + NADPH + H(+) [RHEA:12344]
  Function: Catalyzes the NADPH-dependent reduction of glutamyl-tRNA(Glu) to glutamate 1-semialdehyde (GSA).
  Evidence for the pathway: by sequence model
Step 2 of 2: Glutamate-1-semialdehyde 2,1-aminomutase, gene hemL (DSY2219), UniProt Q24VD4, EC 5.4.3.8
  (S)-4-amino-5-oxopentanoate = 5-aminolevulinate [RHEA:14265]
  Cofactors: pyridoxal 5'-phosphate
  Location: Cytoplasm
  Evidence for the pathway: by sequence model

Sub-pathway: coproporphyrinogen-III from 5-aminolevulinate
Step 2 of 4: Porphobilinogen deaminase, gene hemC (DSY2225), UniProt Q24VC8, EC 2.5.1.61
  4 porphobilinogen + H2O = hydroxymethylbilane + 4 NH4(+) [RHEA:13185]
  Cofactors: dipyrromethane
  Evidence for the pathway: by sequence model
